Class: protein

Ligands:
1. elezanumab (antibody, binding, selective; human)

Target: repulsive guidance molecule BMP co-receptor a
Family: Repulsive guidance molecules
Genes: human RGMA; mouse Rgma; rat Rgma